4-methoxytranylcypromine
Mus musculus, Comparative Toxicogenomics Database, MeSH C068589

4-methoxytranylcypromine results in decreased activity of protein:
- Kdm1a (PMID 29438700)

4-methoxytranylcypromine results in decreased expression of protein:
- Mki67 (PMID 29438700)

Interactions in context:
- 4-methoxytranylcypromine inhibits the reaction [KDM1A protein inhibits the reaction [HRAS protein mutant form results in decreased expression of CCNA2 protein]] (PMID 29438700)
- 4-methoxytranylcypromine inhibits the reaction [KDM1A protein inhibits the reaction [HRAS protein mutant form results in increased expression of CDKN1A protein]] (PMID 29438700)
- 4-methoxytranylcypromine inhibits the reaction [KDM1A protein inhibits the reaction [HRAS protein mutant form results in increased expression of CDKN2A protein]] (PMID 29438700)
- 4-methoxytranylcypromine inhibits the reaction [KDM1A protein inhibits the reaction [HRAS protein mutant form results in decreased expression of PCNA protein]] (PMID 29438700)
- 4-methoxytranylcypromine inhibits the reaction [KDM1A protein inhibits the reaction [HRAS protein mutant form results in decreased phosphorylation of RB1 protein]] (PMID 29438700)

Effects on cell and tissue processes:
- 4-methoxytranylcypromine inhibits the reaction [KDM1A protein inhibits the reaction [HRAS protein mutant form results in increased negative regulation of cell population proliferation]], in Embryo, Mammalian, Fibroblasts, Cells, Cultured (PMID 29438700)
- 4-methoxytranylcypromine inhibits the reaction [KDM1A protein inhibits the reaction [HRAS protein mutant form results in increased positive regulation of cellular senescence]], in Embryo, Mammalian, Fibroblasts, Cells, Cultured (PMID 29438700)
- 4-methoxytranylcypromine results in increased positive regulation of cellular senescence, in Melanocytes, Cell Line, Tumor, Allografts (PMID 29438700)
- 4-methoxytranylcypromine inhibits the reaction [KDM1A protein inhibits the reaction [HRAS protein mutant form results in increased positive regulation of histone H3-K9 trimethylation]], in Embryo, Mammalian, Fibroblasts, Cells, Cultured (PMID 29438700)
